C1y-C2x:O2x-*:C1y+C1y-C1y+C2x; C1y-C2x:O2x-*:C1y+C2x-C2x+C2x
KEGG reaction class RC03295 (atom-type changes at the reaction centre, the different atoms and the matched atoms)

## Substrate-product pairs
  Mycinamicin I / Mycinamicin IV

## Reactions
  Mycinamicin IV + NADPH + Oxygen + H+ <=> Mycinamicin I + NADP+ + H2O (R10879)
